Organism: Streptococcus pneumoniae (strain CGSP14)

Sub-pathway: riboflavin from 2-hydroxy-3-oxobutyl phosphate and 5-amino-6-(D-ribitylamino)uracil
Step 1 of 2: 6,7-dimethyl-8-ribityllumazine synthase, gene ribH (SPCG_0189), UniProt B2IS11, EC 2.5.1.78
  (2S)-2-hydroxy-3-oxobutyl phosphate + 5-amino-6-(D-ribitylamino)uracil = 6,7-dimethyl-8-(1-D-ribityl)lumazine + phosphate + 2 H2O + H(+) [RHEA:26152]
  Evidence for the pathway: by sequence model

Pathway: riboflavin biosynthesis (cofactor biosynthesis) in Streptococcus pneumoniae (strain CGSP14).
